Left side:
- 3-hydroxy-L-phenylalanine [L-m-tyrosine zwitterion]: CHEBI:78290; formula C9H11NO3, charge 0; SMILES [NH3+][C@@H](Cc1cccc(O)c1)C(=O)[O-]
- 2-oxoglutarate [2-oxoglutarate(2−)]: CHEBI:16810; formula C5H4O5, charge -2; SMILES O=C([O-])CCC(=O)C(=O)[O-]
Right side:
- 3-(3-hydroxyphenyl)pyruvate [3-hydroxyphenylpyruvate]: CHEBI:167869; formula C9H7O4, charge -1; SMILES O=C([O-])C(=O)Cc1cccc(O)c1
- L-glutamate [L-glutamate(1−)]: CHEBI:29985; formula C5H8NO4, charge -1; SMILES [NH3+][C@@H](CCC(=O)[O-])C(=O)[O-]
Reaction SMILES (left to right): [NH3+][C@@H](CC1=CC=CC(O)=C1)C(=O)[O-].O=C([O-])CCC(=O)C(=O)[O-]>>O=C([O-])C(=O)CC1=CC(O)=CC=C1.[NH3+][C@@H](CCC(=O)[O-])C(=O)[O-]
Status: approved, chemically balanced.

Enzymes curated in Swiss-Prot (1 proteins, 1 organisms):
- Caenorhabditis elegans: tatn-1, Tyrosine aminotransferase (Q93703; experimental; PMID:31043480)

Literature: PMID:31043480

These participants make up RHEA:67168: 3-hydroxy-L-phenylalanine + 2-oxoglutarate = 3-(3-hydroxyphenyl)pyruvate + L-glutamate
